Oligophrenin-1 (gene OPHN1, UniProt O60890, HMDBP08496)

Organism: Homo sapiens
Location: Cell junction; synapse; Cell projection; Cell projection; dendritic spine; axon
General function: Involved in cytoskeletal adaptor activity
Specific function: Stimulates GTP hydrolysis of members of the Rho family. Its action on RHOA activity and signaling is implicated in growth and stabilization of dendritic spines, and therefore in synaptic function. Critical for the stabilization of AMPA receptors at post-synaptic sites. Critical for the regulation of synaptic vesicle endocytosis at pre-synaptic terminals
Domains: RhoGAP (PF00620)

Associated metabolites:
Guanosine triphosphate

Gene Ontology:
Component: intracellular; cell part
Process: biological regulation; signal transduction; regulation of cellular process; regulation of biological process

References:
PMID 15772651, PMID 12777533, PMID 9582072, PMID 10439959, PMID 10818214